Organism: Clostridium kluyveri DSM 555
Source: RegPrecise 3
Regulator type: RNA regulatory element
Size: 4 genes in 1 operons
Method: comparative genomics reconstruction; positions are relative to the first gene's start codon

Regulated operons:
Operon cbiM-cbiN-cbiQ-cbiO
  Element: AATTTAATAATAAAA... at -345 (score 89.1)
  cbiM (CKL_3429): Substrate-specific component CbiM of cobalt ECF transporter
  cbiN (CKL_3428): Additional substrate-specific component CbiN of cobalt ECF transporter
  cbiQ (CKL_3427): Transmembrane component CbiQ of energizing module of cobalt ECF transporter
  cbiO (CKL_3426): ATPase component CbiO of energizing module of cobalt ECF transporter

Regulon: Cobalamin regulon
Biological process: Cobalamin biosynthesis
Effector: Adenosylcobalamin
Regulator family: RF00174
Regulog: Cobalamin - Clostridiaceae
